MNXR202587: reaction in the MetaNetX namespace

Reaction: 1-cyclohexylethanamine (MNXM1379596) + NADP(+) (MNXM5) + H2O (WATER) = 1-cyclohexylethanone (MNXM166870) + H(+) (MNXM1) + NH4(+) (MNXM729302) + NADPH (MNXM738702)
Mass and charge balanced.
Compounds:
- 1-cyclohexylethanamine (MNXM1379596; chebi:195515), C8H18N, charge 1, SMILES CC([NH3+])C1CCCCC1
- NADP(+) (MNXM5; chebi:58349), C21H25N7O17P3, charge -3, SMILES NC(=O)C1=CC=C[N+]([C@@H]2O[C@H](COP(=O)([O-])OP(=O)([O-])OC[C@H]3O[C@@H](N4C=NC5=C4N=CN=C5N)[C@H](OP(=O)([O-])[O-])[C@@H]3O)[C@@H](O)[C@H]2O)=C1
- H2O (WATER; mnx:WATER), H2O, charge 0, SMILES [H]O[H]
- 1-cyclohexylethanone (MNXM166870; chebi:195514), C8H14O, charge 0, SMILES CC(=O)C1CCCCC1
- H(+) (MNXM1; mnx:PROTON), H, charge 1, SMILES [H+]
- NH4(+) (MNXM729302; chebi:28938), H4N, charge 1, SMILES [H][N+]([H])([H])[H]
- NADPH (MNXM738702; chebi:57783), C21H26N7O17P3, charge -4, SMILES NC(=O)C1=CN([C@@H]2O[C@H](COP(=O)([O-])OP(=O)([O-])OC[C@H]3O[C@@H](N4C=NC5=C4N=CN=C5N)[C@H](OP(=O)([O-])[O-])[C@@H]3O)[C@@H](O)[C@H]2O)C=CC1

The same reaction in each source database:
- Rhea 77063: 1-cyclohexylethanamine + NADP(+) + H2O = 1-cyclohexylethanone + NH4(+) + NADPH + H(+)
